Reactions and enzymes of one metabolic pathway
1. D-glycerate + NAD+ = hydroxypyruvate + NADH + H+
   enzyme: hydroxyphenylpyruvate reductase (EC 1.1.1.237) [Escherichia coli K-12 hcxB]; glyoxylate reductase (EC 1.1.1.26) [Saccharomyces cerevisiae S288C GOR1]; L-lactate dehydrogenase (EC 1.1.1.27) [Homo sapiens LDHAL6A, LDHAL6B, LDHA, LDHB, LDHC; Mus musculus Ldha, Ldhb, Ldhc; Bacillus subtilis subsp. subtilis str. 168 ldh]; D-lactate dehydrogenase (EC 1.1.1.28) [Escherichia coli K-12 ldhA]; glycerate dehydrogenase (EC 1.1.1.29) [Arabidopsis thaliana HPR]; L-serine 3-dehydrogenase (NAD+) (EC 1.1.1.387); 2-hydroxy-3-oxopropionate reductase (EC 1.1.1.60) [Escherichia coli K-12 garR, glxR]; glyoxylate reductase (NADP+) (EC 1.1.1.79) [Homo sapiens GRHPR; Mus musculus Grhpr; Saccharomyces cerevisiae S288C GOR1; Escherichia coli K-12 ghrA, ghrB; Arabidopsis thaliana GLYR1, GLYR2, HPR2, HPR3]; hydroxypyruvate reductase (EC 1.1.1.81) [Homo sapiens GRHPR; Mus musculus Grhpr; Saccharomyces cerevisiae S288C GOR1; Escherichia coli K-12 ghrA, ghrB; Arabidopsis thaliana HPR2, HPR3]; oxaloglycolate reductase (decarboxylating) (EC 1.1.1.92)
   note: NADP+ (see R01392); natural substrates
   ids: KEGG R01388; MetaCyc GLYCERATE-DEHYDROGENASE-RXN,HYDROXYPYRUVATE-REDUCTASE-RXN_WOP; SABIO-RK 426,9902; BRENDA BR29292,BS188418_WOP
2. ATP + D-glycerate = ADP + 3-phospho-D-glycerate
   enzyme: glycerate 2-kinase (EC 2.7.1.165) [Escherichia coli K-12 garK]; glycerate 3-kinase (EC 2.7.1.31) [Homo sapiens GLYCTK; Mus musculus Glyctk; Escherichia coli K-12 glxK; Arabidopsis thaliana GLYK; Bacillus subtilis subsp. subtilis str. 168 glxK]
   note: natural substrates
   ids: KEGG R01514; MetaCyc GLY3KIN-RXN; SABIO-RK 428; BRENDA BR47771,BS370516,BS396474
3. glycine + 2-oxoglutarate = glyoxylate + L-glutamate
   enzyme: alanine transaminase (EC 2.6.1.2) [Homo sapiens GPT, GPT2; Mus musculus Gpt, Gpt2; Saccharomyces cerevisiae S288C ALT1; Escherichia coli K-12 alaA, alaC; Arabidopsis thaliana ALAAT1, ALAAT2, GGAT1, GGAT2]; glycine transaminase (EC 2.6.1.4) [Homo sapiens AADAT; Mus musculus Aadat; Arabidopsis thaliana GGAT1, GGAT2]; branched-chain-amino-acid transaminase (EC 2.6.1.42) [Homo sapiens BCAT1, BCAT2; Mus musculus Bcat1, Bcat2; Saccharomyces cerevisiae S288C BAT1, BAT2; Escherichia coli K-12 ilvE; Arabidopsis thaliana BCAT1, BCAT2, BCAT3, BCAT5, BCAT6; Bacillus subtilis subsp. subtilis str. 168 ilvE, ilvK]; alanine-glyoxylate transaminase (EC 2.6.1.44) [Homo sapiens AGXT, AGXT2; Mus musculus Agxt, Agxt2; Saccharomyces cerevisiae S288C AGX1; Arabidopsis thaliana AGT2, AGT3, At3g08860, GGAT1, GGAT2, AGT1]; 5-aminovalerate transaminase (EC 2.6.1.48) [Escherichia coli K-12 gabT]; aromatic-amino-acid-glyoxylate transaminase (EC 2.6.1.60); kynurenine-oxoglutarate transaminase (EC 2.6.1.7) [Homo sapiens AADAT, GOT2, KYAT1, KYAT3; Mus musculus Aadat, Got2, Kyat1, Kyat3; Saccharomyces cerevisiae S288C ARO9, BNA3]
   note: natural substrates
   ids: KEGG R00372; MetaCyc GLYCINE-AMINOTRANSFERASE-RXN; SABIO-RK 839; BRENDA BR47690
4. D-Ribulose 1,5-bisphosphate + O2 = D-3-Phosphoglycerate + 2-phosphoglycolate
   enzyme: ribulose-bisphosphate carboxylase (EC 4.1.1.39) [Arabidopsis thaliana rbcL];  (EC 1.13.11)
   note: ribulose-bisphosphate carboxylase (see R00024) also utilizes O2 instead of CO2; natural substrates
   ids: KEGG R03140; MetaCyc RXN-961; SABIO-RK 8708; BRENDA BS1442
5. electron-transfer quinone + glycolate = electron-transfer quinol + glyoxylate
   enzyme: glycolate dehydrogenase (EC 1.1.99.14) [Escherichia coli K-12 glcD, glcE, glcF; Bacillus subtilis subsp. subtilis str. 168 glcD, glcF]
   note: natural substrates
   ids: MetaCyc RXN0-7229
6. L-serine + glyoxylate = 3-hydroxypyruvate + glycine
   enzyme: glutamine-pyruvate transaminase (EC 2.6.1.15); glycine-oxaloacetate transaminase (EC 2.6.1.35); glycine transaminase (EC 2.6.1.4) [Homo sapiens AADAT; Mus musculus Aadat; Arabidopsis thaliana GGAT1, GGAT2]; alanine-glyoxylate transaminase (EC 2.6.1.44) [Homo sapiens AGXT, AGXT2; Mus musculus Agxt, Agxt2; Saccharomyces cerevisiae S288C AGX1; Arabidopsis thaliana AGT2, AGT3, At3g08860, GGAT1, GGAT2, AGT1]; serine-glyoxylate transaminase (EC 2.6.1.45) [Arabidopsis thaliana AGT1]; serine-pyruvate transaminase (EC 2.6.1.51) [Homo sapiens AGXT; Mus musculus Agxt; Arabidopsis thaliana AGT1]; aromatic-amino-acid-glyoxylate transaminase (EC 2.6.1.60)
   note: natural substrates
   ids: KEGG R00588; MetaCyc SERINE--GLYOXYLATE-AMINOTRANSFERASE-RXN,SERINE-GLYOXYLATE-AMINOTRANSFERASE-RXN; SABIO-RK 987; BRENDA BR47394
7. 2-Phosphoglycolate + H2O = glycolate + phosphate
   enzyme: phosphoglycolate phosphatase (EC 3.1.3.18) [Homo sapiens PGP; Mus musculus Pgp; Saccharomyces cerevisiae S288C PHO13; Escherichia coli K-12 gph; Arabidopsis thaliana PGLP1A, PGLP1B, PGLP2]; acid phosphatase (EC 3.1.3.2) [Homo sapiens ACP7, ACP5, ACP1, ACP2, ACP3; Mus musculus Acp7, Acp5, Acp1, Acp2, Acp3; Saccharomyces cerevisiae S288C PHO3, PHO5, PHO11, PHO12, DIA3, LTP1; Escherichia coli K-12 aphA; Arabidopsis thaliana PAP10, PAP11, PAP12, PAP13, PAP15, PAP17, PAP18, PAP19, PAP20, PAP21, PAP22, PAP23]; N-acylneuraminate-9-phosphatase (EC 3.1.3.29) [Homo sapiens NANP; Mus musculus Nanp]; 2-phosphosulfolactate phosphatase (EC 3.1.3.71) [Bacillus subtilis subsp. subtilis str. 168 comB]; Bisphosphoglycerate mutase (EC 5.4.2.4) [Homo sapiens PGAM1, PGAM2, PGAM4, BPGM; Mus musculus Pgam1, Pgam2, Bpgm]
   note: natural substrates
   ids: KEGG R01334; MetaCyc GPH-RXN; SABIO-RK 433; BRENDA BR6356
8. 5,10-methylenetetrahydrofolate + glycine + H2O = tetrahydrofolate + L-serine
   enzyme: glycine hydroxymethyltransferase (EC 2.1.2.1) [Homo sapiens SHMT1, SHMT2; Mus musculus Shmt1, Shmt2; Saccharomyces cerevisiae S288C SHM2, SHM1; Escherichia coli K-12 glyA; Arabidopsis thaliana SHM4, SHM5, SHM6, SHM7, SHM1, SHM2, SHM3; Bacillus subtilis subsp. subtilis str. 168 glyA]
   note: natural substrates
   ids: KEGG R00945; MetaCyc GLYOHMETRANS-RXN; SABIO-RK 95; BRENDA BR40573
9. glycine + tetrahydrofolate + NAD+ = 5,10-methylenetetrahydrofolate + NH3 + CO2 + NADH
   enzyme: aminomethyltransferase (EC 2.1.2.10) [Homo sapiens AMT; Mus musculus Amt; Saccharomyces cerevisiae S288C GCV1; Escherichia coli K-12 gcvT; Arabidopsis thaliana GDCST; Bacillus subtilis subsp. subtilis str. 168 gcvT]; glycine cleavage system (EC 1.4.1.27); glycine dehydrogenase (aminomethyl-transferring) (EC 1.4.4.2) [Homo sapiens GLDC; Mus musculus Gldc; Saccharomyces cerevisiae S288C GCV2; Escherichia coli K-12 gcvP; Arabidopsis thaliana GLDP1, GLDP2; Bacillus subtilis subsp. subtilis str. 168 gcvPA, gcvPB]
   note: multienzyme system   multi-step reaction (see R03425+R04125+R03815); Degradation of glycine to ammonia, CO2 and a C1 unit.; natural substrates, multi-step reaction
   ids: KEGG R01221; MetaCyc GCVMULTI-RXN; SABIO-RK 1451; BRENDA BR53167
Gene names in square brackets are Swiss-Prot proteins with that EC number.

Pathway: photorespiration III (MetaCyc pathway; reactions matched in BKMS-react)